Dock7 (MGI:MGI:1914549)
Organism: Mus musculus
Type: Gene Ontology causal activity model

Annotated activities:
- Dock7 acts causally upstream of or within hematopoietic progenitor cell differentiation [PMID 24029230]
- Dock7 acts causally upstream of or within pigmentation [PMID 2379821]